usp21 (ZFIN:ZDB-GENE-100210-3)
GO-CAM causal activity model. Organism: Danio rerio.

Annotated activities:
- usp21 acts causally upstream of or within central nervous system morphogenesis [mutant phenotype: PMID 20040115]
- usp21 acts causally upstream of or within cranial skeletal system development [mutant phenotype: PMID 28450118]